Ortholog: Thy-1 cell surface antigen
KEGG ortholog K06514
Symbol: THY1, CD90

Pathways:
* Leukocyte transendothelial migration (map04670)

Functional classification:
* KEGG Orthology (KO) > Brite Hierarchies > Protein families: signaling and cellular processes > Exosome
* KEGG Orthology (KO) > Brite Hierarchies > Protein families: signaling and cellular processes > Cell adhesion molecules
* KEGG Orthology (KO) > Brite Hierarchies > Protein families: signaling and cellular processes > CD molecules
* KEGG Orthology (KO) > Brite Hierarchies > Protein families: signaling and cellular processes > Glycosylphosphatidylinositol (GPI)-anchored proteins
* Exosome > Exosomal proteins > Exosomal proteins of other body fluids (saliva and urine)
* Cell adhesion molecules > Immunoglobulin superfamily > Other
* CD molecules > Proteins
* Glycosylphosphatidylinositol (GPI)-anchored proteins > Antigens

Genes in model organisms:
* Homo sapiens (human): THY1
* Mus musculus (house mouse): Thy1
* Rattus norvegicus (rat): Thy1
* Danio rerio (zebrafish): thy1

References:
* Seki T et al. The human Thy-1 gene: structure and chromosomal location. Proc Natl Acad Sci U S A 82:6657-61 (1985) PMID:2864690
* Li Q et al. THY-1 Cell Surface Antigen (CD90) Has an Important Role in the Initial Stage of Human Cytomegalovirus Infection. PLoS Pathog 11:e1004999 (2015) doi:10.1371/journal.ppat.1004999
